IMP biosynthesis via de novo pathway in Anaeromyxobacter dehalogenans (strain ATCC BAA-258 / DSM 21875 / 2CP-1)

Class: Purine metabolism

Sub-pathway: 5-amino-1-(5-phospho-D-ribosyl)imidazole from N(2)-formyl-N(1)-(5-phospho-D-ribosyl)glycinamide
Step 1 of 2: Phosphoribosylformylglycinamidine synthase subunit PurL, gene purL (A2cp1_4369), UniProt B8JBS8, EC 6.3.5.3
  N(2)-formyl-N(1)-(5-phospho-beta-D-ribosyl)glycinamide + L-glutamine + ATP + H2O = 2-formamido-N(1)-(5-O-phospho-beta-D-ribosyl)acetamidine + L-glutamate + ADP + phosphate + H(+) [RHEA:17129]
  Location: Cytoplasm
  Function: Part of the phosphoribosylformylglycinamidine synthase complex involved in the purines biosynthetic pathway. Catalyzes the ATP-dependent conversion of formylglycinamide ribonucleotide (FGAR) and glutamine to yield formylglycinamidine ribonucleotide (FGAM) and glutamate. The FGAM synthase complex is composed of three subunits. PurQ produces an ammonia molecule by converting glutamine to glutamate. PurL transfers the ammonia molecule to FGAR to form FGAM in an ATP-dependent manner. PurS interacts with PurQ and PurL and is thought to assist in the transfer of the ammonia molecule from PurQ to PurL.
  Evidence for the pathway: by sequence model
Step 2 of 2: Phosphoribosylformylglycinamidine cyclo-ligase, gene purM (A2cp1_2702), UniProt B8JDJ0, EC 6.3.3.1
  2-formamido-N(1)-(5-O-phospho-beta-D-ribosyl)acetamidine + ATP = 5-amino-1-(5-phospho-beta-D-ribosyl)imidazole + ADP + phosphate + H(+) [RHEA:23032]
  Location: Cytoplasm
  Evidence for the pathway: by sequence model

Sub-pathway: 5-formamido-1-(5-phospho-D-ribosyl)imidazole-4-carboxamide from 5-amino-1-(5-phospho-D-ribosyl)imidazole-4-carboxamide (10-formyl THF route)
Step 1 of 1: Bifunctional purine biosynthesis protein PurH, gene purH (A2cp1_1487), UniProt B8JHC9, EC 2.1.2.3, 3.5.4.10
  (6R)-10-formyltetrahydrofolate + 5-amino-1-(5-phospho-beta-D-ribosyl)imidazole-4-carboxamide = 5-formamido-1-(5-phospho-D-ribosyl)imidazole-4-carboxamide + (6S)-5,6,7,8-tetrahydrofolate [RHEA:22192]
  IMP + H2O = 5-formamido-1-(5-phospho-D-ribosyl)imidazole-4-carboxamide [RHEA:18445]
  Evidence for the pathway: by sequence model

Sub-pathway: IMP from 5-formamido-1-(5-phospho-D-ribosyl)imidazole-4-carboxamide
Step 1 of 1: Bifunctional purine biosynthesis protein PurH, gene purH (A2cp1_1487), UniProt B8JHC9, EC 2.1.2.3, 3.5.4.10
  (6R)-10-formyltetrahydrofolate + 5-amino-1-(5-phospho-beta-D-ribosyl)imidazole-4-carboxamide = 5-formamido-1-(5-phospho-D-ribosyl)imidazole-4-carboxamide + (6S)-5,6,7,8-tetrahydrofolate [RHEA:22192]
  IMP + H2O = 5-formamido-1-(5-phospho-D-ribosyl)imidazole-4-carboxamide [RHEA:18445]
  Evidence for the pathway: by sequence model
